A biosynthetic gene cluster
Organism: Burkholderia ubonensis (NCBI taxon 101571)
Biosynthetic class: ribosomal, RiPP
Locus: LPCD01000022.1, positions 70874-75253. Evidence linking the locus to the compound: Heterologous expression
Annotation: completeness unknown, quality questionable.

Genes, in cluster order
WK13_17580 (KVR35741.1; 60 aa, + strand): hypothetical protein
WK13_17585 (KVR35742.1; 224 aa, + strand): hypothetical protein. predicted role: biosynthetic; domains PF13471
WK13_17590 (KVR35743.1; 560 aa, + strand): hypothetical protein. predicted role: biosynthetic; domains Asn_synthase
WK13_17595 (KVR35744.1; 582 aa, + strand): hypothetical protein. predicted role: transport

References: PMID 31765515, doi:10.1002/cbic.201900707

This cluster makes ubonodin (MIBiG BGC0002312).

Compounds
ubonodin: C143H196N38O43S2, 3197.3760 Da; SMILES CC[C@@H]([C@H]1C(N[C@@H](C)C(N[C@H](C(N[C@H](C(N[C@H](C(N[C@H](C(N[C@H](C(N2CCC[C@H]2C(N[C@H](C(N[C@H](C(N[C@H](C(N[C@H](C(N[C@H](C(N[C@H](C(N[C@H](C(N[C@H](C(N[C@H](C(N[C@H](C(N[C@H](C(NCC(N[C@H](C(N[C@H](C(NCC(O)=O)=O)CC3=CC=C(O)C=C3)=O)CC4=CC=C(O)C=C4)=O)=O)CO)=O)CC(O)=O)=O)CCSC)=O)[C@H](CC)C)=O)CCC(N)=O)=O)CC5=CNC6=CC=CC=C65)=O)CC(O)=O)=O)CC7=CNC=N7)=O)[C@H](CC)C)=O)CC8=CNC=N8)=O)CCSC)=O)=O)CCCNC(N)=N)=O)CC(N)=O)=O)CC9=CC=CC=C9)=O)CC%10=CC=C(O)C=C%10)=O)CCC(NCC(NCC(N[C@@H](CC(O)=O)C(NCC(N[C@@H](CO)C(N1)=O)=O)=O)=O)=O)=O)=O)=O)C; structure evidence: NMR [doi:10.1002/cbic.201900707]; Mass spectrometry [doi:10.1002/cbic.201900707]; MS/MS [doi:10.1002/cbic.201900707]; database ids pubchem:172470956